Purine nucleotide biosynthesis in Salmonella schwarzengrund (strain CVM19633)

Class: Purine metabolism

Regulator: HTH-type transcriptional repressor PurR, gene purR (SeSA_A1526), UniProt B4TUY8
  Function: Is the main repressor of the genes involved in the de novo synthesis of purine nucleotides, regulating purB, purC, purEK, purF, purHD, purL, purMN and guaBA expression. PurR is allosterically activated to bind its cognate DNA by binding the purine corepressors, hypoxanthine or guanine, thereby effecting transcription repression.
